Phosphines
Homo sapiens, Comparative Toxicogenomics Database, MeSH D010720

Interactions in context:
- ABCB1 protein results in increased transport of Phosphines (PMID 9369495)
